One subsystem of Genome-scale metabolic model of Staphylococcus epidermidis ATCC 12228 (BioModels MODEL2012220002), a genome-scale metabolic model of Staphylococcus epidermidis ATCC 12228: 124 reactions and 147 genes.

reaction | equation | compartment | EC | gene rule | PMID
2-dehydro-D-gluconate reductase (NADH) | H+ + NADH + 2-Dehydro-D-gluconate -> D-Gluconate + NAD+ | cytosol | - | NP_764177.1 or NP_765101.1 | -
Gluconokinase | ATP + D-Gluconate -> 6-Phospho-D-gluconate + ADP + H+ | cytosol | 2.7.1.12 | NP_765600.1 | -
Phosphogluconate dehydrogenase | 6-Phospho-D-gluconate + NADP+ -> CO2 + NADPH + D-Ribulose 5-phosphate | cytosol | 1.1.1.351, 1.1.1.44 | NP_764747.1 | -
Ribulose 5-phosphate 3-epimerase | D-Ribulose 5-phosphate <-> D-Xylulose 5-phosphate | cytosol | 5.1.3.1 | NP_764452.1 | -
Transketolase | Alpha-D-Ribose 5-phosphate + D-Xylulose 5-phosphate <-> Glyceraldehyde 3-phosphate + Sedoheptulose 7-phosphate | cytosol | 2.2.1.1 | NP_764580.1 | -
Fructose-bisphosphate aldolase | D-Fructose 1,6-bisphosphate <-> Dihydroxyacetone phosphate + Glyceraldehyde 3-phosphate | cytosol | 4.1.2.13 | NP_765278.1 or NP_765711.1 | -
Triose-phosphate isomerase | Dihydroxyacetone phosphate <-> Glyceraldehyde 3-phosphate | cytosol | 5.3.1.1 | NP_764114.1 | -
Glyceraldehyde-3-phosphate dehydrogenase | Glyceraldehyde 3-phosphate + NAD+ + Phosphate <-> 3-Phospho-D-glyceroyl phosphate + H+ + NADH | cytosol | 1.2.1.12, 1.2.1.59 | NP_764112.1 or NP_764916.1 | -
Phosphoglycerate kinase | 3-Phospho-D-glycerate + ATP <-> 3-Phospho-D-glyceroyl phosphate + ADP | cytosol | 2.7.2.3 | NP_764113.1 | -
Transaldolase | Glyceraldehyde 3-phosphate + Sedoheptulose 7-phosphate <-> D-Erythrose 4-phosphate + D-Fructose 6-phosphate | cytosol | 2.2.1.2 | NP_765004.1 | -
Transketolase | D-Erythrose 4-phosphate + D-Xylulose 5-phosphate <-> D-Fructose 6-phosphate + Glyceraldehyde 3-phosphate | cytosol | 2.2.1.1 | NP_764580.1 | -
Glucose-6-phosphate isomerase | D-Glucose 6-phosphate <-> D-Fructose 6-phosphate | cytosol | 5.3.1.9 | NP_764213.1 | -
Ribose-5-phosphate isomerase | Alpha-D-Ribose 5-phosphate <-> D-Ribulose 5-phosphate | cytosol | 5.3.1.6 | NP_765466.1 | -
2-dehydro-D-gluconate reductase (NADPH) | H+ + NADPH + 2-Dehydro-D-gluconate -> D-Gluconate + NADP+ | cytosol | 1.1.1.215 | NP_764177.1 or NP_765101.1 | -
2hh24dd hydratase | H2O + 2-Hydroxyhepta-2-4-dienedioate -> 2,4-Dihydroxyhept-2-enedioate | cytosol | - | NP_765911.1 | -
Acetoin dehydrogenase | CoA + NAD+ + R Acetoin -> Acetaldehyde + Acetyl-CoA + H+ + NADH | cytosol | - | NP_763809.1 and NP_763810.1 and NP_763811.1 and NP_763920.1 | -
Acetaldehyde dehydrogenase (acetylating) | Acetaldehyde + CoA + NAD+ <-> Acetyl-CoA + H+ + NADH | cytosol | 1.2.1.10 | NP_764061.1 | -
Acetyl-CoA C-acetyltransferase | 2 Acetyl-CoA <-> Acetoacetyl-CoA + CoA | cytosol | 2.3.1.9 | NP_763901.1 or NP_765939.1 | -
Acetyl-CoA C-acyltransferase (butanoyl-CoA) (r) | Acetyl-CoA + Butanoyl-CoA <-> 3-Oxohexanoyl-CoA + CoA | cytosol | 2.3.1.16, 2.3.1.9 | NP_763901.1 or NP_765939.1 | -
Acetyl-CoA C-acyltransferase (hexanoyl-CoA) (r) | Acetyl-CoA + Hexanoyl-CoA (n-C6:0CoA) <-> 3-Oxooctanoyl-CoA + CoA | cytosol | 2.3.1.9 | NP_763901.1 | -
Acetyl-CoA C-acyltransferase (octanoyl-CoA) (r) | Acetyl-CoA + Octanoyl-CoA (n-C8:0CoA) <-> 3-Oxodecanoyl-CoA + CoA | cytosol | 2.3.1.16, 2.3.1.9 | NP_763901.1 | -
Acetyl-CoA C-acyltransferase (decanoyl-CoA) (r) | Acetyl-CoA + Decanoyl-CoA (n-C10:0CoA) <-> 3-Oxododecanoyl-CoA + CoA | cytosol | 2.3.1.9 | NP_763901.1 | -
Acetyl-CoA C-acyltransferase (dodecanoyl-CoA) (r) | Acetyl-CoA + Dodecanoyl-CoA (n-C12:0CoA) <-> 3-Oxotetradecanoyl-CoA + CoA | cytosol | 2.3.1.16, 2.3.1.9 | NP_763901.1 | -
Acetyl-CoA C-acyltransferase (tetradecanoyl-CoA) (r) | Acetyl-CoA + Tetradecanoyl-CoA (n-C14:0CoA) <-> 3-Oxohexadecanoyl-CoA + CoA | cytosol | 2.3.1.155, 2.3.1.16, 2.3.1.9 | NP_763901.1 | -
Acetyl-CoA carboxylase | Acetyl-CoA + ATP + Bicarbonate -> ADP + H+ + Malonyl-CoA + Phosphate | cytosol | 6.4.1.2 | (NP_764762.1 and NP_764763.1 and NP_764930.1 and NP_764931.1) or (NP_764762.1 and NP_764844.1 and NP_764930.1 and NP_764931.1) or (NP_764763.1 and NP_764843.1 and NP_764930.1 and NP_764931.1) or (NP_764843.1 and NP_764844.1 and NP_764930.1 and NP_764931.1) | -
Citrate synthase | Acetyl-CoA + H2O + Oxaloacetate -> Citrate + CoA + H+ | cytosol | 2.3.3.1, 2.3.3.16, 2.3.3.3 | NP_764926.1 | -
Aconitate hydratase | Citrate <-> Isocitrate | cytosol | 4.2.1.3 | NP_764587.1 | -
Isocitrate dehydrogenase (NADP) | Isocitrate + NADP+ <-> 2-Oxoglutarate + CO2 + NADPH | cytosol | 1.1.1.42 | NP_764925.1 | -
4-aminobutyrate transaminase | 4-Aminobutanoate + 2-Oxoglutarate -> L-Glutamate + Succinic semialdehyde | cytosol | 2.6.1.19 | NP_765703.1 | -
Acetylornithine transaminase | N-Acetyl-L-glutamate 5-semialdehyde + L-Glutamate -> N2-Acetyl-L-ornithine + 2-Oxoglutarate | cytosol | 2.6.1.11 | NP_764764.1 | -
Oxoglutarate dehydrogenase (lipoamide) | 2-Oxoglutarate + H+ + Lipoamide <-> CO2 + S Succinyldihydrolipoamide | cytosol | 1.2.4.2 | NP_764652.1 | -
Oxoglutarate dehydrogenase (dihydrolipoamide S-succinyltransferase) | CoA + S Succinyldihydrolipoamide -> Succinyl-CoA + Dihydrolipoamide | cytosol | 2.3.1.61 | NP_764651.1 | -
Pyruvate dehydrogenase (dihydrolipoamide dehydrogenase) reversible | NAD+ + Dihydrolipoamide -> H+ + NADH + Lipoamide | cytosol | 1.8.1.-, 1.8.1.4 | NP_764349.1 or NP_764754.1 | -
Succinyl-CoA synthetase (ADP-forming) | ATP + CoA + Succinate <-> ADP + Phosphate + Succinyl-CoA | cytosol | 6.2.1.5 | NP_764478.1 and NP_764479.1 | -
Glutamate synthase  NADH2 | 2-Oxoglutarate + L-Glutamine + H+ + NADH -> 2 L-Glutamate + NAD+ | cytosol | 1.4.1.14 | (NP_765583.1 and NP_765866.1) or (NP_765866.1 and NP_765867.1) | -
Glutamine synthetase | ATP + L-Glutamate + Ammonium -> ADP + L-Glutamine + H+ + Phosphate | cytosol | 6.3.1.2 | NP_764542.1 | -
Glutamate synthase (NADPH) | 2-Oxoglutarate + L-Glutamine + H+ + NADPH -> 2 L-Glutamate + NADP+ | cytosol | 1.4.1.13 | NP_765866.1 and NP_765867.1 | -
Glutamate dehydrogenase  NAD | L-Glutamate + H2O + NAD+ -> 2-Oxoglutarate + H+ + NADH + Ammonium | cytosol | 1.4.1.2, 1.4.1.3, 1.4.1.4 | NP_764209.1 | -
2-oxoglutarate synthase (rev) | 2-Oxoglutarate + CoA + Oxidized ferredoxin -> H+ + CO2 + Succinyl-CoA + Reduced ferredoxin | cytosol | 1.2.7.3 | NP_764522.1 and NP_764523.1 | -
Succinate-semialdehyde dehydrogenase (NADP) | H2O + NADP+ + Succinic semialdehyde -> 2 H+ + NADPH + Succinate | cytosol | 1.2.1.16, 1.2.1.79 | NP_765275.1 | -
Succinate dehydrogenase | FAD + Succinate <-> FADH2 + Fumarate | cytosol | 1.3.5.1 | NP_764395.1 and NP_764396.1 and NP_764397.1 | -
Fumarase | Fumarate + H2O <-> L-Malate | cytosol | 4.2.1.2 | NP_765087.1 | -
Malate dehydrogenase (menaquinone 8 as acceptor) | L-Malate + Menaquinone 8 -> Menaquinol 8 + Oxaloacetate | cytosol | - | NP_765713.1 | -
Nitrate reductase (Menaquinol-8) | 2 H+ [cytosol] + Menaquinol 8 [cytosol] + Nitrate [cytosol] -> H2O [cytosol] + Menaquinone 8 [cytosol] + Nitrite [cytosol] + 2 H+ [extracellular space] | several | - | NP_765527.1 and NP_765528.1 and NP_765529.1 and NP_765530.1 | -
Nitrite reductase (NADH) | 5 H+ + 3 NADH + Nitrite -> H2O + 3 NAD+ + Ammonium hydroxide | cytosol | - | NP_765532.1 and NP_765533.1 | -
Nitrite reductase (NADPH) | 5 H+ + 3 NADPH + Nitrite -> H2O + 3 NADP+ + Ammonium hydroxide | cytosol | 1.7.1.4 | NP_765532.1 and NP_765533.1 | -
Nitrite Reductase (NADH) | 5 H+ + 3 NADH + Nitrite -> 2 H2O + 3 NAD+ + Ammonium | cytosol | 1.7.1.15, 1.7.1.4 | NP_765532.1 and NP_765533.1 | -
Phosphoenolpyruvate carboxykinase | ATP + Oxaloacetate -> ADP + CO2 + Phosphoenolpyruvate | cytosol | 4.1.1.49 | NP_765014.1 | -
Enolase | D-Glycerate 2-phosphate <-> H2O + Phosphoenolpyruvate | cytosol | 4.2.1.11 | NP_764116.1 | -
D-fructose transport via PEP:Pyr PTS | Phosphoenolpyruvate [cytosol] + D-Fructose [extracellular space] -> D-Fructose 1-phosphate [cytosol] + Pyruvate [cytosol] | several | - | NP_764027.1 or (NP_764336.1 and NP_764337.1) | -
Dihydrodipicolinate synthase | L-Aspartate 4-semialdehyde + Pyruvate -> 2,3-Dihydrodipicolinate + H+ + 2 H2O | cytosol | - | NP_764630.1 | -
Dihydrodipicolinate reductase (NADPH) | 2,3-Dihydrodipicolinate + H+ + NADPH -> NADP+ + 2,3,4,5-Tetrahydrodipicolinate | cytosol | 1.3.1.26 | NP_764631.1 | -
D-lactate dehydrogenase | H+ + NADH + Pyruvate -> D-Lactate + NAD+ | cytosol | 1.1.1.28 | NP_765629.1 or NP_765676.1 | -
L-lactate dehydrogenase | L-Lactate + NAD+ <-> H+ + NADH + Pyruvate | cytosol | 1.1.1.27 | NP_765700.1 | -
Pyruvate dehydrogenase | CoA + NAD+ + Pyruvate -> Acetyl-CoA + CO2 + NADH | cytosol | 1.2.1.-, 1.2.1.51, 1.2.4.1, 1.8.1.4, 2.3.1.12 | (NP_763632.1 and NP_764346.1) or (NP_764347.1 and NP_764348.1 and NP_764349.1) | -
Phosphotransacetylase | Acetyl-CoA + Phosphate <-> Acetyl phosphate + CoA | cytosol | 2.3.1.8 | NP_763914.1 | -
Acetate kinase | Acetate + ATP <-> Acetyl phosphate + ADP | cytosol | 2.7.2.1, 2.7.2.15 | NP_764942.1 | -
Acylphosphatase (2) | Acetyl phosphate + H2O -> Acetate + H+ + Phosphate | cytosol | 3.6.1.7 | NP_764642.1 | -
Acetyl-CoA synthetase | Acetate + ATP + CoA -> Acetyl-CoA + AMP + Diphosphate | cytosol | 6.2.1.1 | NP_765716.1 | -
Pyruvate formate lyase | CoA + Pyruvate -> Acetyl-CoA + Formate | cytosol | 2.3.1.54 | NP_763769.1 or NP_763770.1 | -
Formate-tetrahydrofolate ligase | ATP + Formate + 5,6,7,8-Tetrahydrofolate -> 10-Formyltetrahydrofolate + ADP + Phosphate | cytosol | 6.3.4.3 | NP_764316.1 | -
Methenyltetrahydrofolate cyclohydrolase | 10-Formyltetrahydrofolate + H+ -> H2O + 5,10-Methenyltetrahydrofolate | cytosol | 1.5.1.15, 3.5.4.9 | NP_764963.1 | -
Methylenetetrahydrofolate dehydrogenase (NADP) | 5,10-Methylenetetrahydrofolate + NADP+ <-> 5,10-Methenyltetrahydrofolate + NADPH | cytosol | 1.5.1.5 | NP_764316.1 | -
Pyruvate,phosphate dikinase. | ATP + Phosphate + Pyruvate -> AMP + H+ + Phosphoenolpyruvate + Diphosphate | cytosol | 2.7.9.1 | NP_765715.1 | -
Pyruvate kinase | ADP + H+ + Phosphoenolpyruvate -> ATP + Pyruvate | cytosol | 2.7.1.40 | NP_764928.1 | -
Malate oxidase | L-Malate + O2 -> Hydrogen peroxide + Oxaloacetate | cytosol | 1.1.5.4 | NP_763712.1 or NP_763821.1 | -
(S)-Malate:(acceptor) oxidoreductase | FAD + L-Malate -> FADH2 + Oxaloacetate | cytosol | 1.1.5.4 | NP_763821.1 | -
Alcohol dehydrogenase (ethanol) | Ethanol + NAD+ <-> Acetaldehyde + H+ + NADH | cytosol | 1.1.1.1, 1.1.1.71 | NP_763930.1 | -
Aldehyde dehydrogenase (acetaldehyde, NAD) | Acetaldehyde + H2O + NAD+ -> Acetate + 2 H+ + NADH | cytosol | 1.2.1.3, 1.2.1.5 | NP_765158.1 and NP_765626.1 | -
Aspartate kinase | L-Aspartate + ATP -> 4-Phospho-L-aspartate + ADP | cytosol | 2.7.2.4 | NP_764563.1 or NP_764628.1 | -
Aspartate-semialdehyde dehydrogenase | L-Aspartate 4-semialdehyde + NADP+ + Phosphate <-> 4-Phospho-L-aspartate + H+ + NADPH | cytosol | 1.2.1.11 | NP_764629.1 | -
Carbamate kinase | ATP + CO2 + Ammonium <-> ADP + Carbamoyl phosphate + 2 H+ | cytosol | 2.7.2.2 | NP_763783.1 | -
Diaminopimelate decarboxylase | Meso-2,6-Diaminoheptanedioate + H+ -> CO2 + L-Lysine | cytosol | 4.1.1.20 | NP_764635.1 | -
CDP-diacylglycerol synthetase (n-C12:0) | CTP + 1,2-didodecanoyl-sn-glycerol 3-phosphate -> CDP-1,2-didodecanoylglycerol + Diphosphate | cytosol | 2.7.7.41 | NP_764934.1 | -
CDP-diacylglycerol synthetase (n-C16:0) | CTP + H+ + 1,2-dihexadecanoyl-sn-glycerol 3-phosphate -> CDP-1,2-dihexadecanoylglycerol + Diphosphate | cytosol | 2.7.7.41 | NP_764934.1 | -
CDP-diacylglycerol synthetase (n-C16:1) | CTP + 1,2-dihexadec-9-enoyl-sn-glycerol 3-phosphate -> CDP-1,2-dihexadec-9-enoylglycerol + Diphosphate | cytosol | 2.7.7.41 | NP_764934.1 | -
CDP-diacylglycerol synthetase (n-C18:0) | CTP + H+ + 1,2-dioctadecanoyl-sn-glycerol 3-phosphate -> CDP-1,2-dioctadecanoylglycerol + Diphosphate | cytosol | 2.7.7.41 | NP_764934.1 | -
CDP-diacylglycerol synthetase (n-C18:1) | CTP + 1,2-dioctadec-11-enoyl-sn-glycerol 3-phosphate -> CDP-1,2-dioctadec-11-enoylglycerol + Diphosphate | cytosol | 2.7.7.41 | NP_764934.1 | -
Fructose-bisphosphatase | D-Fructose 1,6-bisphosphate + H2O -> D-Fructose 6-phosphate + Phosphate | cytosol | 3.1.3.11 | NP_765618.1 | -
Glycine-cleavage complex | NAD+ + Dihydrolipolprotein H2S2X -> H+ + NADH + Lipoylprotein S2X | cytosol | 1.8.1.4 | NP_764349.1 or NP_764754.1 | -
Glutamyl-tRNA reductase | L-Glutamyl-tRNA(Glu) + 3 H+ + NADPH -> L-Glutamate 1-semialdehyde + NADP+ + TRNA (Glu) | cytosol | 1.2.1.70 | NP_764902.1 | -
Glutamate-1-semialdehyde aminotransferase | L-Glutamate 1-semialdehyde -> 5-Amino-4-oxopentanoate | cytosol | 5.4.3.8 | NP_764897.1 or NP_765103.1 | -
Porphobilinogen synthase | 2 5-Amino-4-oxopentanoate -> H+ + 2 H2O + Porphobilinogen | cytosol | 4.2.1.24 | NP_764898.1 | -
Hydroxymethylbilane synthase | H2O + 4 Porphobilinogen -> Hydroxymethylbilane + 4 Ammonium | cytosol | 2.5.1.61, 4.3.1.8 | NP_764900.1 | -
Uroporphyrinogen-III synthase | Hydroxymethylbilane -> H2O + Uroporphyrinogen III | cytosol | 4.2.1.75 | NP_764899.1 | -
Uroporphyrinogen methyltransferase | 2 S-Adenosyl-L-methionine + Uroporphyrinogen III -> 2 S-Adenosyl-L-homocysteine + Dihydrosirohydrochlorin + H+ | cytosol | 2.1.1.107 | NP_765531.1 or NP_765733.1 | -
Glycolate dehydrogenase (NAD) | Glyoxylate + H+ + NADH -> Glycolate + NAD+ | cytosol | 1.1.1.26, 1.1.1.29, 1.1.1.79 | NP_764177.1 or NP_765101.1 | -
Glycolate dehydrogenase (NADP) | Glyoxylate + H+ + NADPH -> Glycolate + NADP+ | cytosol | 1.1.1.79 | NP_764177.1 or NP_765101.1 | -
Homocysteine S-methyltransferase | S-Adenosyl-L-methionine + L-Homocysteine -> S-Adenosyl-L-homocysteine + H+ + L-Methionine | cytosol | 2.1.1.-, 2.1.1.10 | NP_765936.1 | -
Hexokinase (D-glucose:ATP) | ATP + D-Glucose -> ADP + D-Glucose 6-phosphate + H+ | cytosol | 2.7.1.1, 2.7.1.2 | NP_764788.1 | -
Glucose 6-phosphate dehydrogenase | D-Glucose 6-phosphate + NADP+ <-> 6-phospho-D-glucono-1,5-lactone + H+ + NADPH | cytosol | 1.1.1.363, 1.1.1.49 | NP_764743.1 | -
6-phosphogluconolactonase | 6-phospho-D-glucono-1,5-lactone + H2O -> 6-Phospho-D-gluconate + H+ | cytosol | 3.1.1.31 | NP_765159.1 | -
Hydroxypyruvate reductase (NADH) | H+ + Hydroxypyruvate + NADH -> (R)-Glycerate + NAD+ | cytosol | 1.1.1.26, 1.1.1.29, 1.1.1.81 | NP_764177.1 or NP_765101.1 or NP_765434.1 | -
Glycerate kinase | ATP + (R)-Glycerate -> 3-Phospho-D-glycerate + ADP + H+ | cytosol | 2.7.1.31 | NP_764079.1 or NP_765554.1 | -
Phosphoglycerate dehydrogenase | 3-Phospho-D-glycerate + NAD+ -> 3-Phosphohydroxypyruvate + H+ + NADH | cytosol | 1.1.1.95 | NP_764956.1 or NP_765101.1 | -
Phosphoglycerate mutase | D-Glycerate 2-phosphate <-> 3-Phospho-D-glycerate | cytosol | 5.4.2.1, 5.4.2.11, 5.4.2.12 | NP_764115.1 or NP_764142.1 or NP_765550.1 or NP_765701.1 or NP_765919.1 | -
Glycerate kinase | ATP + (R)-Glycerate -> D-Glycerate 2-phosphate + ADP + H+ | cytosol | 2.7.1.165, 2.7.1.31 | NP_764079.1 | -
Hydroxypyruvate reductase (NADPH) | H+ + Hydroxypyruvate + NADPH -> (R)-Glycerate + NADP+ | cytosol | 1.1.1.-, 1.1.1.79, 1.1.1.81 | NP_764177.1 or NP_765101.1 | -
Homoserine dehydrogenase (NADPH) | L-Homoserine + NADP+ <-> L-Aspartate 4-semialdehyde + H+ + NADPH | cytosol | 1.1.1.3 | NP_764564.1 | -
Homoserine kinase | ATP + L-Homoserine -> ADP + H+ + O-Phospho-L-homoserine | cytosol | 2.7.1.39 | NP_764566.1 | -
Threonine synthase | H2O + O-Phospho-L-homoserine -> Phosphate + L-Threonine | cytosol | 4.2.3.1 | NP_764565.1 | -
THRAi | L-Threonine -> Acetaldehyde + Glycine | cytosol | 4.1.2.5 | NP_764550.1 | -
Glycine hydroxymethyltransferase, reversible | L-Serine + 5,6,7,8-Tetrahydrofolate <-> Glycine + H2O + 5,10-Methylenetetrahydrofolate | cytosol | 2.1.2.1 | NP_765265.1 | -
5,10-methylenetetrahydrofolate reductase (NADH) | H+ + 5,10-Methylenetetrahydrofolate + NADH -> 5-Methyltetrahydrofolate + NAD+ | cytosol | 1.5.1.20 | NP_765936.1 | -
Methionine synthase | 5-Methyltetrahydrofolate + L-Homocysteine -> L-Methionine + 5,6,7,8-Tetrahydrofolate | cytosol | 2.1.1.13 | NP_765936.1 and NP_765937.1 | -
5 10 methylenetetrahydrofolatereductase  NADPH | H+ + 5,10-Methylenetetrahydrofolate + NADPH -> 5-Methyltetrahydrofolate + NADP+ | cytosol | 1.5.1.20 | NP_765936.1 | -
Hypothetical enyme | H2O + Pyridoxamine 5'-phosphate -> Phosphate + Pyridoxamine | cytosol | 3.1.3.74 | NP_764176.1 | -
Nitrate reductase (Ubiquinol-8) | 2 H+ [cytosol] + Nitrate [cytosol] + Ubiquinol-8 [cytosol] -> H2O [cytosol] + Nitrite [cytosol] + Ubiquinone-8 [cytosol] + 2 H+ [extracellular space] | several | - | NP_765527.1 and NP_765528.1 and NP_765529.1 and NP_765530.1 | -
2-oxopent-4-enoate hydratase | H2O + 2-Oxopent-4-enoate -> 4-Hydroxy-2-oxopentanoate | cytosol | 4.2.1.80 | NP_765911.1 | -
Pyridoxine 5-phosphate phosphatase | H2O + Pyridoxine 5'-phosphate -> Phosphate + Pyridoxine | cytosol | 3.1.3.74 | NP_764176.1 or NP_764225.1 | -
Phosphomannomutase | D-Mannose 1-phosphate <-> D-Mannose 6-phosphate | cytosol | 5.4.2.8 | NP_765597.1 | -
Mannose 6-phosphate phosphatase | H2O + D-Mannose 6-phosphate -> D-Mannose + Phosphate | cytosol | - | NP_764176.1 or NP_765630.1 | -
Phosphoribosylpyrophosphate synthetase | ATP + Alpha-D-Ribose 5-phosphate <-> AMP + H+ + 5-Phospho-alpha-D-ribose 1-diphosphate | cytosol | 2.7.6.1 | NP_765838.1 | -
Sulfate adenylyltransferase | ATP + H+ + Sulfate -> Adenosine 5'-phosphosulfate + Diphosphate | cytosol | 2.7.7.4 | NP_764275.1 or NP_765730.1 | -
Adenylyl-sulfate kinase | Adenosine 5'-phosphosulfate + ATP -> ADP + H+ + 3'-Phosphoadenylyl sulfate | cytosol | 2.7.1.25 | NP_765311.1 or NP_765729.1 | -
Phosphoadenylyl-sulfate reductase (thioredoxin) | 3'-Phosphoadenylyl sulfate + Reduced thioredoxin -> 2 H+ + Adenosine 3',5'-bisphosphate + Sulfite + Oxidized thioredoxin | cytosol | 1.8.4.8 | NP_764149.1 or NP_764393.1 or NP_765736.1 | -
Sulfite reductase (NADPH2) | 4 H+ + 3 NADPH + Sulfite -> 3 H2O + Hydrogen sulfide + 3 NADP+ | cytosol | 1.8.1.2 | NP_765734.1 or NP_765735.1 | -
Cysteine synthase | O-Acetyl-L-serine + Hydrogen sulfide -> Acetate + L-Cysteine | cytosol | 2.5.1.47, 2.5.1.65 | NP_765825.1 or NP_765879.1 | -
Adenosine 5'-phosphosulfate reductase; | Adenosine 5'-phosphosulfate + Reduced thioredoxin -> AMP + 2 H+ + Sulfite + Oxidized thioredoxin | cytosol | 1.8.4.10 | NP_765736.1 | -
Succinyl-diaminopimelate desuccinylase | H2O + N-Succinyl-LL-2,6-diaminoheptanedioate -> LL-2,6-Diaminoheptanedioate + Succinate | cytosol | 3.5.1.18 | NP_763771.1 or NP_764979.1 | -
Succinate dehyrdogenase | FADH2 + Ubiquinone-8 -> FAD + Ubiquinol-8 | cytosol | - | NP_764395.1 and NP_764396.1 and NP_764397.1 | -
Urease | 2 H+ + H2O + Urea -> CO2 + 2 Ammonium | cytosol | 3.5.1.5 | NP_765416.2 and NP_765417.1 and NP_765418.1 and NP_765419.1 and NP_765420.1 and NP_765421.1 and NP_765422.1 | -
Phosphate acetyltransferase | Phosphate + Propanoyl-CoA <-> Propanoyl phosphate + CoA | cytosol | 2.3.1.8, 2.3.1.222 | NP_763914.1 | -
2-dehydropantoate formaldehyde-lyase (3-methyl-2-oxobutanoate-forming) | 2-Dehydropantoate <-> 3-Methyl-2-oxobutanoate + Formaldehyde | cytosol | 2.1.2.11, 4.1.2.12 | NP_765730.1 | -

Subsystem: sep01120